Complex: mPar6c-Mlgl-aPKCz complex
Species: Mus musculus
Database: CORUM
Description: The data suggest that the phosphorylation of Mlgl by aPKC is important for appropriate cell polarization in the wounding assay. The authors propose that an interaction between Mlgl, mPar-6C and aPKC, and the consequent phosphorylation of Mlgl, may regulate Mlgl in a polarized fashion such that it can exert localized effects on protein trafficking and secretion.
Functions: anisotropic cell growth; axis specification; epithelial cell differentiation; morphogenesis of an epithelium
Purification: anti bait coimmunoprecipitation
Reference: PMID 12629547

Subunits (3):
- Llgl1 (LLGL1 scribble cell polarity complex component): Lethal
- Pard6a (par-6 family cell polarity regulator alpha): Partitioning defective 6 homolog alpha
- Prkcz (protein kinase C, zeta): Protein kinase C zeta type
